Published model iCB925: Tyrosine, Tryptophan, and Phenylalanine Metabolism
Organism: an organism that the file does not name
18 reactions and 25 genes.
The model file names no subsystems; reactions are grouped by the subsystem or pathway that their identifiers have in BiGG, VMH, KEGG or MetaCyc, so a group may be only a fragment of its pathway.

reaction | equation | compartment | EC | gene rule | PMID
Amidase | h2o + iad → ind3ac + nh4 | cytoplasm | 3.5.1.4 | Cbei_2128 | -
3-deoxy-D-arabino-heptulosonate 7-phosphate synthetase | e4p + h2o + pep → 2dda7p + pi | cytoplasm | 2.5.1.54 | Cbei_0692 or Cbei_2438 or Cbei_4577 or Cbei_4569 | -
3-dehydroquinate synthase | 2dda7p → 3dhq + pi | cytoplasm | 4.2.3.4 | Cbei_4576 or Cbei_4092 | -
Indole-3-glycerol-phosphate synthase | 2cpr5p + h → 3ig3p + co2 + h2o | cytoplasm | 4.1.1.48 | Cbei_1752 | -
Tryptophan synthase (indoleglycerol phosphate) | 3ig3p + ser-L → g3p + h2o + trp-L | cytoplasm | 4.2.1.20 | Cbei_1755 or Cbei_1754 | -
Tryptophan synthase (indoleglycerol phosphate) | 3ig3p ⇌ g3p + indole | cytoplasm | 4.1.2.8, 4.2.1.20 | Cbei_1755 or Cbei_1756 | -
Tryptophan synthase (indole) | indole + ser-L → h2o + trp-L | cytoplasm | 4.2.1.122, 4.2.1.20 | Cbei_1755 or Cbei_1755 | -
Phenylalanine transaminase | akg + phe-L ⇌ glu-L + phpyr | cytoplasm | 2.6.1.1, 2.6.1.5, 2.6.1.57 | Cbei_1318 or Cbei_4316 or Cbei_4794 or Cbei_1812 | -
Tyrosine transaminase | akg + tyr-L ⇌ 34hpp + glu-L | cytoplasm | 2.6.1.1, 2.6.1.5, 2.6.1.57 | Cbei_4316 or Cbei_4794 | -
Shikimate kinase | atp + skm → adp + h + skm5p | cytoplasm | 2.7.1.71 | Cbei_4571 | -
3-phosphoshikimate 1-carboxyvinyltransferase | pep + skm5p ⇌ 3psme + pi | cytoplasm | 2.5.1.19 | Cbei_4575 | -
Chorismate synthase | 3psme → chor + pi | cytoplasm | 4.2.3.5 | Cbei_4574 | -
Anthranilate synthase | chor + gln-L → anth + glu-L + h + pyr | cytoplasm | 4.1.3.27 | Cbei_1749 or Cbei_1750 or Cbei_4119 | -
Anthranilate phosphoribosyltransferase | anth + prpp → ppi + pran | cytoplasm | 2.4.2.18 | Cbei_1751 | -
Chorismate mutase | chor → pphn | cytoplasm | 5.4.99.5 | Cbei_1295 or Cbei_4573 | -
Prephenate dehydrogenase | nad + pphn → 34hpp + co2 + nadh | cytoplasm | 1.3.1.12 | Cbei_4568 | -
Prephenate dehydrogenase  NADP | nadp + pphn → 34hpp + co2 + nadph | cytoplasm | 1.3.1.13 | Cbei_4568 | -
Prephenate dehydratase | h + pphn → co2 + h2o + phpyr | cytoplasm | 4.2.1.51, 4.2.1.91 | Cbei_4573 | -